Pathway figure: NO and O2 involvement in different steps of the N-degron pathway in plants and implication of PGBs
Paper: Nitric oxide function during oxygen deprivation in physiological and stress processes. Isabel Manrique-Gil, et al. J Exp Bot. 2021 Feb 11;72(3):904-916. PMC7876777, F1

Caption: NO and O2 involvement in different steps of the N-degron pathway in plants and implication of PGBs. The stability of N-degron substrates is controlled by NO/O2 levels, whose balance is modulated by phytoglobins (PGBs). Under normoxia (1), these substrates are degraded by the action of different enzymes consecutively along the PCO branch. When plants suffer a hypoxic-related stress (2), this pathway becomes inhibited, triggering the transcriptional responses. During stress, PGBs play a key role, scavenging free NO (3), which in turn is able to modify PGBs post-translationally, to determine a finely tuned redox balance and energy status (created with BioRender.com). MAPs (methionine aminopeptidases); PCOs (plant cysteine oxidases); ATEs (arginyl-tRNA-transferases); PRT6 (PROTEOLYSIS 6); NR (nitrate reductase); ZPR2 (protein LITTLE ZIPPER 2); VRN2 (VERNALIZATION 2); ERFVII (Group VII ethylene response factors).
